L-lysine exporter family protein LysE/ArgO
KEGG ortholog K06895
Symbol: lysE, argO

Functional classification
  KEGG Orthology (KO) > Brite Hierarchies > Protein families: signaling and cellular processes > Transporters
  Transporters > Other transporters > Electrochemical potential-driven transporters

Genes in model organisms
  Escherichia coli K-12 MG1655: argO
  Bacillus subtilis subsp. subtilis 168: yisU
  Mycobacterium tuberculosis H37Rv: Rv0488, Rv1986
  Pseudomonas aeruginosa PAO1: PA4365

Cross-references
  COG: COG1279
  TC: 2.A.75.1

References
  Vrljic M et al. A new type of transporter with a new type of cellular function: L-lysine export from Corynebacterium glutamicum. Mol Microbiol 22:815-26 (1996) PMID:8971704
  Nandineni MR and Gowrishankar J. Evidence for an arginine exporter encoded by yggA (argO) that is regulated by the LysR-type transcriptional regulator ArgP in Escherichia coli. J Bacteriol 186:3539-46 (2004) PMID:15150242
